MNXR183525: reaction in the MetaNetX namespace

Reaction: O-(S-docosanoylpantetheine-4'-phosphoryl)-L-serine residue (MNXM10779) + AMP (MNXM728294) = docosanoyl-AMP (MNXM164577) + ACP (MNXM740696)
Not balanced or not checked.

The same reaction in each source database:
- ModelSEED rxn40520: ACP + (behenoyl)adenylate = AMP + H+ + Behenoyl-ACPs
